# NR3C1
Organism: Homo sapiens
Identifier: P04150
Protein name: Glucocorticoid receptor

Regulation collected from pathway and interaction resources:
HSP90AA1 (Heat shock protein HSP 90-alpha) inhibits NR3C1 [BioGRID, DIP, HINT, HPRD, IntAct, Lit-BM-17, SIGNOR, SPIKE; PMID 10066374, 8089152, 8139547, 8621522, 8645634, 8898375, 9334248, 12093808, 20195357, 24949977, 27803151, 31467278, 34937936, 34937942, 37945740, 9195923, 10903152, 14987994, 15916966, 16131566, 19875381, 24462205, 26804907, 21511880, 16189514]
NCOA2 (Nuclear receptor coactivator 2) activates NR3C1 [HINT, HPRD, LMPID, Lit-BM-17, SIGNOR, Wang; PMID 11266503, 12151000, 12686538, 18522385, 18952422, 19822747, 24755427, 24763108, 26602186, 27810243, 28043796, 28937774, 29424542, 9920895, 11937504, 9430642, 9590696, 29170386]
MAPK14 (Mitogen-activated protein kinase 14) activates NR3C1 [HPRD, NCI-PID, NetworKIN, PhosphoSite, SIGNOR, Wang, iPTMnet, phosphoELM; PMID 17570479, 12000743, 12351702, 17185395, 17440046, 19812390, 20047289, 22401993, 22911818, 24024586, 25847991, 28582465, 31974640, 15817653, 20660302]
MAPK8 (Mitogen-activated protein kinase 8) inhibits (majority of sources) or activates NR3C1 [HPRD, HPRD-phos, NCI-PID, PhosphoPoint, PhosphoSite, SIGNOR, Sparser, Wang, iPTMnet, phosphoELM; PMID 12351702, 18669648, 9199329, 18337589, 23871663, 25159466, 9482836]
CDK5 (Cyclin-dependent kinase 5) inhibits (majority of sources) or activates NR3C1 [HPRD, PhosphoSite, REACH, SIGNOR, Sparser, Wang, iPTMnet, phosphoELM; PMID 16125839, 19841061, 34087241, 17440046, 19406955, 32272677]
NRIP1 (Nuclear receptor-interacting protein 1) activates NR3C1 [BioGRID, DIP, HINT, HPRD, Lit-BM-17, SPIKE, Wang; PMID 10364267, 9920921, 10659697, 11266503, 12773562, 16189514]
MAPK9 (Mitogen-activated protein kinase 9) activates NR3C1 [HPRD, NCI-PID, PhosphoSite, Sparser, Wang, iPTMnet, phosphoELM; PMID 12351702, 9199329, 18337589, 19906238, 9482836]
RELA (Transcription factor p65) inhibits NR3C1 [BioGRID, HINT, HPRD, InnateDB, SPIKE, Wang; PMID 10995388, 7659084, 8290595, 23871663, 16713569]
GSK3B (Glycogen synthase kinase-3 beta) inhibits (majority of sources) or activates NR3C1 [NCI-PID, PhosphoSite, REACH, SIGNOR, Sparser, Wang, iPTMnet; PMID 30250038, 18838540, 20849387, 32272677]
HSPA1A (Heat shock 70 kDa protein 1A) inhibits NR3C1 [HINT, HPRD, Lit-BM-17, SIGNOR; PMID 34937942, 12093808, 24949977, 21730050]
MAPK10 (Mitogen-activated protein kinase 10) activates NR3C1 [HPRD, NCI-PID, PhosphoPoint, PhosphoSite, Wang, iPTMnet, phosphoELM; PMID 12351702, 9199329, 18337589, 9482836]
NR3C2 (Mineralocorticoid receptor) activates NR3C1 [HPRD, Lit-BM-17, SignaLink3; PMID 11154266, 16131566, 11326543, 23331499]
AR (Androgen receptor) activates (majority of sources) or inhibits NR3C1 [HPRD, NetPath, SIGNOR, SPIKE, SignaLink3, Wang; PMID 9162033, 16713569, 23331499]
FKBP5 (Peptidyl-prolyl cis-trans isomerase FKBP5) inhibits NR3C1 [HINT, SIGNOR; PMID 35271311, 37945740, 25790864]
JUN (Transcription factor Jun) activates NR3C1 [HPRD, SPIKE, Wang; PMID 7823959, 8733011, 16713569]
MAPK1 (Mitogen-activated protein kinase 1) inhibits NR3C1 [HPRD, HPRD-phos, PhosphoPoint, PhosphoSite, SIGNOR, Wang, iPTMnet, phosphoELM; PMID 12351702, 18669648, 9199329]
NR2F2 (COUP transcription factor 2) activates NR3C1 [HPRD, Lit-BM-17, SignaLink3; PMID 14739255, 15265774, 23331499]
SMAD3 (SMAD family member 3) inhibits NR3C1 [HINT, HPRD, SPIKE, Wang; PMID 10518526, 12902338, 16189514]
SMARCA4 (SWI/SNF-related matrix-associated actin-dependent regulator of chromatin subfamily A member 4) activates NR3C1 [BioGRID, HINT, HPRD, SPIKE, Wang; PMID 10688647, 9590696, 17145710]
SUMO1 (Small ubiquitin-related modifier 1) activates NR3C1 [HPRD, HPRD-phos, SPIKE, Wang; PMID 12144530, 12193561, 16189514]
TXN (Thioredoxin) activates NR3C1 [HINT, HPRD, Lit-BM-17, SPIKE; PMID 19570036, 9915858, 19737086]
AKT1 (RAC-alpha serine/threonine-protein kinase) inhibits (majority of sources) or activates NR3C1 [Cui2007, HPRD, IntAct, PhosphoSite, SIGNOR, Sparser, Wang, iPTMnet, phosphoELM; PMID 24291004, 27997540]
CDK2 (Cyclin-dependent kinase 2) activates NR3C1 [REACH, SIGNOR; PMID 16002560, 9199329]
DAXX (Death domain-associated protein 6) inhibits NR3C1 [HINT, Lit-BM-17, Wang; PMID 12595526, 17081986]
NR4A1 (Nuclear receptor subfamily 4immunitygroup A member 1) activates NR3C1 [SignaLink3; PMID 15591535, 23331499]
NR4A2 (Nuclear receptor subfamily 4 group A member 2) activates NR3C1 [SignaLink3; PMID 15591535, 23331499]
NR4A3 (Nuclear receptor subfamily 4 group A member 3) activates NR3C1 [SignaLink3; PMID 15591535, 23331499]
PPARG (Peroxisome proliferator-activated receptor gamma) activates NR3C1 [InnateDB, SignaLink3; PMID 15531761, 23331499]
PRKDC (DNA-dependent protein kinase catalytic subunit) acts on NR3C1 [HPRD, NetworKIN, PhosphoPoint, PhosphoSite, SIGNOR, iPTMnet, phosphoELM; PMID 9038175, 17570479]
RAF1 (RAF proto-oncogene serine/threonine-protein kinase) acts on NR3C1 [HPRD, PhosphoPoint, SPIKE; PMID 11005817, 16189514]
RXRA (Retinoic acid receptor RXR-alpha) activates NR3C1 [SignaLink3; PMID 12573484, 23331499]
SMARCC1 (SWI/SNF complex subunit SMARCC1) activates NR3C1 [HPRD, SPIKE, Wang; PMID 9590696, 17145710]
SMARCD1 (SWI/SNF-related matrix-associated actin-dependent regulator of chromatin subfamily D member 1) activates NR3C1 [HPRD, SPIKE, Wang; PMID 12917342, 16189514]
TBP (TATA-box-binding protein) activates NR3C1 [HPRD, SPIKE, Wang; PMID 9649342, 16713569]
TP53 (Cellular tumor antigen p53) inhibits NR3C1 [BioGRID, HPRD, SPIKE, Wang; PMID 11080152, 16713569]
CRTC2 (CREB-regulated transcription coactivator 2) activates NR3C1 [SIGNOR; PMID 26652733]
CYP11B1 complex acts on NR3C1 [CellChatDB, CellPhoneDB; PMID 28116713]
CYP11B2 complex acts on NR3C1 [CellChatDB, CellPhoneDB; PMID 28116713]
DAPK3 (Death-associated protein kinase 3) activates NR3C1 [SPIKE; PMID 18084323]
HES1 (Transcription factor HES-1) inhibits NR3C1 [SIGNOR; PMID 24300895]
MAPK11 (Mitogen-activated protein kinase 11) activates NR3C1 [HPRD, NCI-PID, PhosphoSite, Wang, iPTMnet, phosphoELM; PMID 15817653]
MAPK15 (Mitogen-activated protein kinase 15) acts on NR3C1 [HPRD, PhosphoPoint, PhosphoSite, phosphoELM; PMID 16624805]
MAPK3 (Mitogen-activated protein kinase 3) inhibits NR3C1 [HPRD, PhosphoSite, SIGNOR, Wang, iPTMnet, phosphoELM; PMID 9199329]
MED14 (Mediator of RNA polymerase II transcription subunit 14) activates NR3C1 [HPRD, Lit-BM-17, Wang; PMID 10508170]
MINK1 (Misshapen-like kinase 1) acts on NR3C1 [PhosphoSite, REACH, Sparser; PMID 33744286]
MYC (Myc proto-oncogene protein) inhibits NR3C1 [SPIKE; PMID 17093053]
PELP1 (Proline-, glutamic acid- and leucine-rich protein 1) inhibits NR3C1 [HPRD, Wang; PMID 12415108]
PPP1CA (Serine/threonine-protein phosphatase PP1-alpha catalytic subunit) activates NR3C1 [SIGNOR, Sparser; PMID 32585168]
PPP5C (Serine/threonine-protein phosphatase 5) inhibits NR3C1 [DEPOD, SIGNOR; PMID 19586900]
PRKACA (cAMP-dependent protein kinase catalytic subunit alpha) acts on NR3C1 [HPRD, PhosphoPoint; PMID 11027313]
ROCK1 (Rho-associated protein kinase 1) acts on NR3C1 [PhosphoSite, Sparser; PMID 33744286]
SET (Protein SET) activates NR3C1 [Lit-BM-17, Wang; PMID 18096310]
SGK1 (Serine/threonine-protein kinase Sgk1) activates NR3C1 [SIGNOR, iPTMnet; PMID 23650397]
SMARCB1 (SWI/SNF-related matrix-associated actin-dependent regulator of chromatin subfamily B member 1) activates NR3C1 [HPRD, Wang; PMID 10688647]
SMARCE1 (SWI/SNF-related matrix-associated actin-dependent regulator of chromatin subfamily E member 1) activates NR3C1 [HPRD, Wang; PMID 12917342]
SPI1 (Transcription factor PU.1) acts on NR3C1 [SPIKE; PMID 16263717]
STK3 (Serine/threonine-protein kinase 3) acts on NR3C1 [PhosphoSite; PMID 33744286]
TDG (G/T mismatch-specific thymine DNA glycosylase) activates NR3C1 [SPIKE; PMID 17129768]
TRIM24 (Transcription intermediary factor 1-alpha) acts on NR3C1 [HPRD, PhosphoPoint; PMID 9115274]
TRIM28 (Transcription intermediary factor 1-beta) activates NR3C1 [HPRD, PhosphoPoint, SPIKE, Wang; PMID 9742105]
Signalling regulators without a cited paper, each activates NR3C1: ACTB, ARID1A, ESR1, GTF2H1, HDAC3, NF1, PIAS2, RLN1, SMARCC2, SUMO2 [Wang]; CDK5R1 [Sparser, Wang]
Signalling regulators without a cited paper, each inhibits NR3C1: AIP, HEXIM1, NR0B2, PGR, SMAD6 [Wang]
Signalling regulators without a cited paper, each acts on NR3C1: MAP4K4, STK4 [PhosphoSite]; MAPK4, MAPK6, MAPK7, NLK [HPRD, PhosphoSite, phosphoELM]
NR3C1 (Glucocorticoid receptor) induces transcription of NR3C1 [ExTRI, FANTOM4, HTRI, HTRIdb, NTNU.Curated, TRRUST, DoRothEA confidence A; PMID 11038247, 14684580, 16263717, 20018896, 20419394, 22516378, 9022717]
EGR1 (Early growth response protein 1) induces transcription of NR3C1 [ExTRI, NTNU.Curated, ReMap, DoRothEA confidence D; PMID 15220929, 16262207, 17301183, 17853270, 22826348, 9015328]
FOSB+JUN complex represses transcription of NR3C1 [ExTRI, GEREDB, NTNU.Curated, TFactS; PMID 11325517, 2118106, 2169352, 2169353, 8388998, 9657066]
FOSB+JUNB complex represses transcription of NR3C1 [ExTRI, GEREDB, NTNU.Curated, TFactS; PMID 11325517, 2118106, 2169352, 2169353, 8388998, 9657066]
FOSB+JUND complex represses transcription of NR3C1 [ExTRI, GEREDB, NTNU.Curated, TFactS; PMID 11325517, 2118106, 2169352, 2169353, 8388998, 9657066]
FOSL1+JUN complex represses transcription of NR3C1 [ExTRI, GEREDB, NTNU.Curated, TFactS; PMID 11325517, 2118106, 2169352, 2169353, 8388998, 9657066]
FOSL1+JUNB complex represses transcription of NR3C1 [ExTRI, GEREDB, NTNU.Curated, TFactS; PMID 11325517, 2118106, 2169352, 2169353, 8388998, 9657066]
FOSL1+JUND complex represses transcription of NR3C1 [ExTRI, GEREDB, NTNU.Curated, TFactS; PMID 11325517, 2118106, 2169352, 2169353, 8388998, 9657066]
FOSL2+JUN complex represses transcription of NR3C1 [ExTRI, GEREDB, NTNU.Curated, TFactS; PMID 11325517, 2118106, 2169352, 2169353, 8388998, 9657066]
FOSL2+JUNB complex represses transcription of NR3C1 [ExTRI, GEREDB, NTNU.Curated, TFactS; PMID 11325517, 2118106, 2169352, 2169353, 8388998, 9657066]
FOSL2+JUND complex represses transcription of NR3C1 [ExTRI, GEREDB, NTNU.Curated, TFactS; PMID 11325517, 2118106, 2169352, 2169353, 8388998, 9657066]
FOS+JUN complex represses transcription of NR3C1 [ExTRI, GEREDB, NTNU.Curated, TFactS; PMID 11325517, 2118106, 2169352, 2169353, 8388998, 9657066]
FOS+JUNB complex represses transcription of NR3C1 [ExTRI, GEREDB, NTNU.Curated, TFactS; PMID 11325517, 2118106, 2169352, 2169353, 8388998, 9657066]
FOS+JUND complex represses transcription of NR3C1 [ExTRI, GEREDB, NTNU.Curated, TFactS; PMID 11325517, 2118106, 2169352, 2169353, 8388998, 9657066]
JUN complex represses transcription of NR3C1 [ExTRI, GEREDB, NTNU.Curated, TFactS; PMID 11325517, 2118106, 2169352, 2169353, 8388998, 9657066]
JUNB complex represses transcription of NR3C1 [ExTRI, GEREDB, NTNU.Curated, TFactS; PMID 11325517, 2118106, 2169352, 2169353, 8388998, 9657066]
JUNB+JUND complex represses transcription of NR3C1 [ExTRI, GEREDB, NTNU.Curated, TFactS; PMID 11325517, 2118106, 2169352, 2169353, 8388998, 9657066]
JUND complex represses transcription of NR3C1 [ExTRI, GEREDB, NTNU.Curated, TFactS; PMID 11325517, 2118106, 2169352, 2169353, 8388998, 9657066]
JUN+JUNB complex represses transcription of NR3C1 [ExTRI, GEREDB, NTNU.Curated, TFactS; PMID 11325517, 2118106, 2169352, 2169353, 8388998, 9657066]
JUN+JUND complex represses transcription of NR3C1 [ExTRI, GEREDB, NTNU.Curated, TFactS; PMID 11325517, 2118106, 2169352, 2169353, 8388998, 9657066]
NFKB1 complex represses transcription of NR3C1 [ExTRI, NTNU.Curated; PMID 10935546, 11381138, 15355994, 15550679, 9792627]
NFKB1+NFKB2 complex represses transcription of NR3C1 [ExTRI, NTNU.Curated; PMID 10935546, 11381138, 15355994, 15550679, 9792627]
NFKB1+REL complex represses transcription of NR3C1 [ExTRI, NTNU.Curated; PMID 10935546, 11381138, 15355994, 15550679, 9792627]
NFKB1+RELA complex represses transcription of NR3C1 [ExTRI, NTNU.Curated; PMID 10935546, 11381138, 15355994, 15550679, 9792627]
NFKB1+RELB complex represses transcription of NR3C1 [ExTRI, NTNU.Curated; PMID 10935546, 11381138, 15355994, 15550679, 9792627]
NFKB2 complex represses transcription of NR3C1 [ExTRI, NTNU.Curated; PMID 10935546, 11381138, 15355994, 15550679, 9792627]
NFKB2+REL complex represses transcription of NR3C1 [ExTRI, NTNU.Curated; PMID 10935546, 11381138, 15355994, 15550679, 9792627]
NFKB2+RELA complex represses transcription of NR3C1 [ExTRI, NTNU.Curated; PMID 10935546, 11381138, 15355994, 15550679, 9792627]
NFKB2+RELB complex represses transcription of NR3C1 [ExTRI, NTNU.Curated; PMID 10935546, 11381138, 15355994, 15550679, 9792627]
REL complex represses transcription of NR3C1 [ExTRI, NTNU.Curated; PMID 10935546, 11381138, 15355994, 15550679, 9792627]
RELA complex represses transcription of NR3C1 [ExTRI, NTNU.Curated; PMID 10935546, 11381138, 15355994, 15550679, 9792627]
RELA+RELB complex represses transcription of NR3C1 [ExTRI, NTNU.Curated; PMID 10935546, 11381138, 15355994, 15550679, 9792627]
RELB complex represses transcription of NR3C1 [ExTRI, NTNU.Curated; PMID 10935546, 11381138, 15355994, 15550679, 9792627]
REL+RELA complex represses transcription of NR3C1 [ExTRI, NTNU.Curated; PMID 10935546, 11381138, 15355994, 15550679, 9792627]
REL+RELB complex represses transcription of NR3C1 [ExTRI, NTNU.Curated; PMID 10935546, 11381138, 15355994, 15550679, 9792627]
FOS (Protein c-Fos) represses transcription of NR3C1 [ExTRI, FANTOM4, GEREDB, NTNU.Curated, PAZAR, DoRothEA confidence A; PMID 2118106, 2169352, 8388998, 9657066]
AR (Androgen receptor) induces transcription of NR3C1 [ExTRI, GEREDB, HTRIdb, NTNU.Curated; PMID 15219414, 24315100, 20610535]
JUN (Transcription factor Jun) activates or inhibits NR3C1 [ExTRI, FANTOM4, NTNU.Curated, TFactS, TRRD, DoRothEA confidence A; PMID 11325517, 2169353, 9657066]
MYB (Transcriptional activator Myb) induces transcription of NR3C1 [DoRothEA-A, ExTRI, HTRI, HTRIdb, NTNU.Curated, TRRUST, DoRothEA confidence A; PMID 15044598, 16263717, 22516378]
SP1 (Transcription factor Sp1) induces transcription of NR3C1 [ExTRI, FANTOM4, GEREDB, NTNU.Curated, RegNetwork, TFactS, TRED, DoRothEA confidence A; PMID 12039077, 14962081, 15249123]
CREB1 (Cyclic AMP-responsive element-binding protein 1) induces transcription of NR3C1 [ARACNe-GTEx, ExTRI, GEREDB, NTNU.Curated, RegNetwork, TRED, DoRothEA confidence D; PMID 20018896, 9259052]
NCOA1 (Nuclear receptor coactivator 1) induces transcription of NR3C1 [ExTRI, GEREDB, NTNU.Curated; PMID 14551261, 16186500]
TFAP2A (Transcription factor AP-2-alpha) induces transcription of NR3C1 [ExTRI, FANTOM4, NTNU.Curated, RegNetwork, TRED, TRRUST, DoRothEA confidence A; PMID 7794935, 9015328]
YY1 (Transcriptional repressor protein YY1) induces transcription of NR3C1 [ExTRI, FANTOM4, HOCOMOCO, JASPAR, NTNU.Curated, Pavlidis2021, ReMap, TFactS, TRRUST, DoRothEA confidence A; PMID 10030686, 12039077]
ARHGAP35 (Rho GTPase-activating protein 35) induces transcription of NR3C1 [HTRI, HTRIdb; PMID 2026589]
CLOCK (Circadian locomoter output cycles protein kaput) represses transcription of NR3C1 [SIGNOR, TRRUST, DoRothEA confidence D; PMID 21164265]
DAXX (Death domain-associated protein 6) represses transcription of NR3C1 [GOA; PMID 17081986]
ERG (Transcriptional regulator ERG) induces transcription of NR3C1 [ExTRI, NTNU.Curated; PMID 22869147]
ESR1 (Estrogen receptor) induces transcription of NR3C1 [ARACNe-GTEx, ExTRI, NTNU.Curated, PAZAR, DoRothEA confidence D; PMID 12897156]
FOXP3 (Forkhead box protein P3) regulates transcription of NR3C1 [HTRIdb; PMID 20554955]
HES1 (Transcription factor HES-1) represses transcription of NR3C1 [SIGNOR; PMID 19129776]
HIF1A (Hypoxia-inducible factor 1-alpha) induces transcription of NR3C1 [RegNetwork, TRED, TRRUST, DoRothEA confidence A; PMID 15699159]
KLF15 (Krueppel-like factor 15) induces transcription of NR3C1 [ExTRI, NTNU.Curated; PMID 23508109]
NCOR1 (Nuclear receptor corepressor 1) represses transcription of NR3C1 [ExTRI, NTNU.Curated; PMID 23428870]
NR2F2 (COUP transcription factor 2) induces transcription of NR3C1 [SIGNOR; PMID 14739255]
NR4A1 (Nuclear receptor subfamily 4immunitygroup A member 1) represses transcription of NR3C1 [SIGNOR; PMID 15591535]
PELP1 (Proline-, glutamic acid- and leucine-rich protein 1) induces transcription of NR3C1 [SIGNOR; PMID 18682536]
PTMS (Parathymosin) induces transcription of NR3C1 [SIGNOR; PMID 16150697]
RELA (Transcription factor p65) represses transcription of NR3C1 [ExTRI, NTNU.Curated; PMID 10935546]
SPI1 (Transcription factor PU.1) induces transcription of NR3C1 [DoRothEA-A, ENCODE-proximal, HOCOMOCO, HTRI, HTRIdb, JASPAR, PAZAR, TFactS, DoRothEA confidence A; PMID 16263717]
TP63 (Tumor protein 63) induces transcription of NR3C1 [HTRI, HTRIdb, PAZAR, DoRothEA confidence D; PMID 17521434]
hsa-miR-124-3p targets the mRNA of NR3C1 [miRTarBase; PMID 19131573, 35270010]
hsa-miR-18a-5p targets the mRNA of NR3C1 [miRTarBase; PMID 19131573, 27888798]
hsa-miR-144-3p targets the mRNA of NR3C1 [miRTarBase; PMID 32835083]
hsa-miR-192* targets the mRNA of NR3C1 [miRTarBase; PMID 33134908]
Small molecules without a cited paper, each acts on NR3C1: 126941, 457193, 5743, 5755, 5865, 6446, 9444 [CancerDrugsDB]
GAS5 acts on NR3C1 [LncRNADisease; PMID 20124551, 20951849]
Phosphorylation at Ser134 by AKT1 [HPRD, PhosphoSite, SIGNOR, Sparser, phosphoELM; PMID 24291004, 27997540]; MAPK14 [PhosphoSite]
Phosphorylation at Ser203 by CDK5 [HPRD, PhosphoSite, SIGNOR, phosphoELM; PMID 17440046]; CDK2 [SIGNOR; PMID 9199329]; MAPK14 [KEA, PhosphoSite; PMID 17570479]; SGK1 [SIGNOR; PMID 23650397]
Dephosphorylation at Ser211 by PPP5C [DEPOD, SIGNOR; PMID 19586900]
Phosphorylation at Ser211 by MAPK14 [HPRD, KEA, NCI-PID, PhosphoSite, SIGNOR, phosphoELM; PMID 17570479, 15817653, 20660302]; CDK5 [HPRD, PhosphoSite, REACH, SIGNOR, phosphoELM; PMID 17440046, 19406955]; CDK2 [REACH, SIGNOR; PMID 16002560, 9199329]; SGK1 [SIGNOR; PMID 23650397]; PPP5C [SIGNOR; PMID 19586900]
Phosphorylation at Ser226 by MAPK8 [HPRD, KEA, NCI-PID, PhosphoSite, SIGNOR, Sparser, phosphoELM; PMID 12351702, 18669648, 9199329, 18337589, 23871663, 25159466, 9482836]; MAPK9 [HPRD, KEA, NCI-PID, PhosphoSite, Sparser, phosphoELM; PMID 12351702, 9199329, 18337589, 19906238, 9482836]; MAPK10 [HPRD, KEA, NCI-PID, PhosphoSite, phosphoELM; PMID 12351702, 9199329, 18337589, 9482836]; MAPK1 [HPRD, KEA, PhosphoSite, SIGNOR, phosphoELM; PMID 12351702, 18669648, 9199329]; CDK5 [HPRD, PhosphoSite, REACH, Sparser, phosphoELM; PMID 32272677]; MAPK14 [HPRD, KEA, PhosphoSite, phosphoELM; PMID 17570479]; MAPK3 [HPRD, PhosphoSite, SIGNOR, phosphoELM; PMID 9199329]; MAPK11 [HPRD, PhosphoSite, phosphoELM]; MAPK6 [HPRD, PhosphoSite, phosphoELM]; MAPK4 [HPRD, PhosphoSite, phosphoELM]; MAPK7 [HPRD, PhosphoSite, phosphoELM]; MAPK15 [HPRD, PhosphoSite, phosphoELM]; NLK [HPRD, PhosphoSite, phosphoELM]
Sumoylation at Lys277 by SUMO1 [HPRD; PMID 12144530]
Sumoylation at Lys293 by SUMO1 [HPRD; PMID 12144530]
Phosphorylation at Ser404 by GSK3B [NCI-PID, PhosphoSite, REACH, SIGNOR, Sparser; PMID 18838540, 20849387, 32272677]
Phosphorylation at Ser508 by PRKDC [HPRD, KEA, SIGNOR, phosphoELM; PMID 17570479, 9038175]
Phosphorylation at Ser509 by PRKDC [HPRD, KEA, phosphoELM; PMID 9038175]
Phosphorylation at Thr519 by ROCK1 [PhosphoSite]; MAP4K4 [PhosphoSite]
Phosphorylation at Thr524 by MINK1 [PhosphoSite, REACH, Sparser; PMID 33744286]
Phosphorylation at Thr562 by MINK1 [PhosphoSite]; STK3 [PhosphoSite]; MAP4K4 [PhosphoSite]; STK4 [PhosphoSite]
Phosphorylation at Ser617 by ROCK1 [PhosphoSite, Sparser; PMID 33744286]
Phosphorylation at Thr635 by MINK1 [PhosphoSite]
Phosphorylation at Thr668 by STK3 [PhosphoSite]; STK4 [PhosphoSite]
Phosphorylation at Ser682 by STK3 [PhosphoSite]; STK4 [PhosphoSite]
Sumoylation at Lys703 by SUMO1 [HPRD; PMID 12144530]
Phosphorylation at Ser746 by STK3 [PhosphoSite]; STK4 [PhosphoSite]
Binding partners, no direction known: ADA [HPRD, SPIKE; PMID 9154805, 16189514]; BAG1 [BioGRID, HINT, HPRD, SPIKE; PMID 11101523, 9603979, 10477749, 16189514]; CALR [HPRD, SPIKE; PMID 8107808, 9089287, 16189514]; COPS6 [HPRD, InnateDB; PMID 12237292]; CREBBP [BioGRID, HINT, HPRD, SPIKE, Wang; PMID 25511704, 20018896, 9649342, 16713569]; DAP3 [HPRD, Lit-BM-17; PMID 10903152, 12099703]; EGFR [HINT, IntAct, Lit-BM-17; PMID 24658140, 25402006, 31980649]; EP300 [BioGRID, Wang; PMID 17884810, 23125313]; ETS1 [HPRD, SPIKE; PMID 11279115, 16189514]; ETS2 [HPRD, SPIKE; PMID 11279115, 16189514]; FKBP4 [BioGRID, HINT, HPRD, SPIKE; PMID 8341706, 25132599, 37945740, 16189514]; FYN [HPRD, SPIKE; PMID 16888650]; GRIP1 [HPRD, SPIKE; PMID 16362036]; HNRNPU [HPRD, MPPI; PMID 9353307]; HSPA1B [HINT, Lit-BM-17; PMID 12093808, 24949977]; MDM2 [HPRD, SPIKE; PMID 11562347, 16713569]; NCL [HPRD, SPIKE; PMID 11162542, 8530516, 16189514]; NCOA1 [BioGRID, HINT, HPRD, LMPID, Lit-BM-17, MPPI, SPIKE, Wang; PMID 12118039, 16423881, 10659697, 10731636, 11266503, 16606617, 18160712, 12569182, 12917342, 11078741, 9192902, 9482670, 9590696, 16713569]; NCOA6 [HINT, HPRD, Lit-BM-17; PMID 10567404, 10866662]; NCOR1 [BioGRID, HINT, HPRD, LMPID, Lit-BM-17, SPIKE; PMID 12569182, 12011091, 15016838, 19913032, 15870285, 16713569]; NCOR2 [HPRD, Lit-BM-17; PMID 12011091, 15870285]; NR2F6 [HPRD, MPPI; PMID 10713182]; NR3C1 [HINT, HPRD, NetPath; PMID 12151000, 12686538, 18522385, 18952422, 19822747, 19913032, 21127047, 24763108, 26715749, 29626214, 30091920, 30201977, 31182584, 34289059, 36747092, 10364267, 12773573, 9482670, 11435608]; PBX1 [HPRD, SPIKE; PMID 12487626]; POU2F1 [BioGRID, HINT, HPRD; PMID 11997177, 10480874, 10490647, 9584182, 11096094, 14522952]; POU2F2 [HINT, HPRD, SPIKE; PMID 10480874, 10490647, 9584182, 16189514]; PPARGC1A [BioGRID, HINT, HPRD; PMID 10713165, 36747092]; PTGES3 [BioGRID, HINT, HPRD; PMID 10691735, 24949977, 33961781, 34937936, 35271311]; PTMS [HPRD, SPIKE; PMID 10601862, 16189514]; RASD1 [Cui2007, Wang]
Binding partners, no direction known: SFN [HPRD, SPIKE; PMID 12730237, 16189514]; SLC25A4 [HPRD, SPIKE; PMID 12039962, 16189514]; SMARCA2 [HPRD, Lit-BM-17; PMID 8223438, 17043312, 20195357]; STAT3 [BioGRID, HPRD, SPIKE; PMID 26508788, 9388192, 14522952, 16713569]; STAT5B [HPRD, NetPath; PMID 11158330, 8878484, 9528750, 11435608]; STIP1 [HINT, Lit-BM-17; PMID 24949977, 34937942]; TGFB1I1 [HPRD, SPIKE; PMID 10848625, 16713569]; TP53BP1 [DIP, HINT; PMID 11320256, 11562347]; TSG101 [HINT, HPRD, Lit-BM-17, SPIKE; PMID 10508170, 15657031, 16189514]; UBE2I [HPRD, SPIKE; PMID 11812797, 16713569]; YWHAH [HPRD, Lit-BM-17; PMID 11266503, 12730237, 9079630]; ZBTB16 [HPRD, SPIKE; PMID 14521715, 16189514]

Intercellular roles and location: intracellular, receptor, transmembrane
SIGNOR pathways: Adipogenesis; Circadian clock; Glucocorticoid receptor Signaling
NetPath pathways: Androgen receptor (AR); Interleukin-2 (IL-2); Tumor necrosis factor (TNF) alpha
SignaLink pathways: Nuclear hormone receptor; TGF